Text mining of the figure suggests these Homo sapiens genes: SMAD3, SMAD2, SMAD4, RHOA, MTOR

Caption: Graphical representation of TGF‐β signaling through canonical and noncanonical pathways involved in the important cellular activities of EMT. TGF‐β ligands bind to the TGF‐β receptor complex, comprising type II and type I receptors, which activate the intracellular signaling cascades. The canonical Smad‐dependent pathway begins with the phosphorylation of Smad2 and Smad3, leading to their association with Smad4. This complex then moves to the nucleus to regulate the transcription of genes associated with TGF‐β, including those that promote the EMT. TGF‐β also activates noncanonical pathways, including the MAPK pathways (ERK1/2, p38, and JNK), which regulate transcription, and the JAK/STAT and RhoA signaling pathways, which affect cytoskeletal dynamics and cellular motility. In addition, the PI3K/Akt/mTOR pathway influences cell survival and proliferation
Paper: Epithelial–Mesenchymal Transition in Cancer: Insights Into Therapeutic Targets and Clinical Implications. Dhasarathdev Srinivasan, et al. MedComm (2020). 2025 Sep;6(9). PMC12394892, F2
Pathway figure: Graphical representation of TGF‐B signaling through canonical and noncanonical pathways involved in the important cellular activities of EMT
